# Ethionamide (JP18/USP/INN)
KEGG drug D00591
Also called: Trecator (TN)

Properties
- Formula: C8H10N2S
- Exact mass: 166.0565
- Mol weight: 166.25

Efficacy
- Antibacterial (tuberculostatic)

Diseases
- Tuberculosis

Class
- Antibacterial
- DG01966  Antitubercular
- DG01788  Thiocarbamide derivative

Classification
- Anatomical Therapeutic Chemical (ATC) classification > J ANTIINFECTIVES FOR SYSTEMIC USE > J04 ANTIMYCOBACTERIALS > J04A DRUGS FOR TREATMENT OF TUBERCULOSIS > J04AD Thiocarbamide derivatives > J04AD03 Ethionamide
- USP drug classification > Antimycobacterials > Antituberculars > Ethionamide
- Therapeutic category of drugs in Japan > 6  Agents against pathologic organisms and parasites > 62  Chemotherapeutics > 622  Tuberculosis preparations > 6224  Ethionamides
- Drug groups > Antibacterial > DG01966  Antitubercular > DG01788  Thiocarbamide derivative
- Antimicrobials > Antibacterials > Other antibacterials > Mycolic acid biosynthesis inhibitor
- Antimicrobials abbreviations > Antibacterials > Other antibacterials > Mycolic acid biosynthesis inhibitor
- Drugs listed in the Japanese Pharmacopoeia > Chemicals

Comment
- Thiocarbamide derivative
- Same as: C07665
- Therapeutic category: 6224
- ATC code: J04AD03
- Product: D00591<JP>

Cross-references
- CAS: 536-33-4
- PubChem: 7847657
- ChEBI: 4885
- PDB-CCD: 1JA[PDBj]
- LigandBox: D00591
- NIKKAJI: J2.066D
